Pathway figure: Putative NFKB signaling pathway data mined from Euprymna scolopes reference transcriptome and genome
Paper: Impact of modeled microgravity stress on innate immunity in a beneficial animal-microbe symbiosis. Alexandrea A. Duscher, et al. Sci Rep. 2024;14(NA). PMC10844198, F2
Possible Homo sapiens genes, matched automatically to the figure's text: MYD88, IRAK4, TRAF3, TRAF2, TRAF4, TBK1, TRAF6, NLRC3, TRAF7, TAB1, TAB3

Caption: Putative NFκB signaling pathway data mined from Euprymna scolopes reference transcriptome and genome. Genes in dark blue have been found previously in E. scolopes, whereas genes in light blue are being reported here for the first time. Gene with a dotted line was not found in the E. scolopes genome or transcriptome. Elements of the pathway found in E. scolopes included pattern recognition receptors (PRRs, oval), effector enzymes (triangle), and signaling cascade genes (rectangular). PGRP peptidoglycan recognition receptor proteins LysM Lysin motif protein, TLRs toll-like receptors SOD superoxide dismutase, HSPs heat shock proteins, MYD88 Myeloid differentiation primary response 88, TOLIP Toll interacting protein, IRAK interleukin 1 receptor-associated kinase, TRAFs tumor necrosis factor receptor-associated factors, NLRC3 NACHT, LRR and CARD domains-containing protein 3, TAK1 Transforming growth factor beta-activated kinase 1/Mitogen-activated protein kinase kinase kinase 7, TABs TGF-beta-activated kinase and MAP3K7-binding protein, TBK1 Tank-binding kinase 1, IKKs Inhibitor of nuclear factor kappa-B kinase, KBRS1 NFκB inhibitor-interacting Ras-like protein, IKBL Inhibitory kappa-B-like, NLRC3 NLR family CARD domain-containing protein, IκBs NFκB inhibitor, RelA Transcription factor p65/relish; NFκB1 Nuclear factor NFκB
